Pathway: heme O biosynthesis
Organism: Bdellovibrio bacteriovorus (strain ATCC 15356 / DSM 50701 / NCIMB 9529 / HD100)

Class: Porphyrin-containing compound metabolism

Sub-pathway: heme O from protoheme
Step 1 of 1: Protoheme IX farnesyltransferase, gene ctaB (Bd0290), UniProt Q6MR11, EC 2.5.1.141
  heme b + (2E,6E)-farnesyl diphosphate + H2O = Fe(II)-heme o + diphosphate [RHEA:28070]
  Location: Cell inner membrane; Multi-pass membrane protein
  Evidence for the pathway: by sequence model
